Caption: The mitochondrial energy–redox axis and generation of redox- and energy messengers. Mitochondria maintain a fine tuning of NAD+/NADH ratios, generate H2O2 involved in the regulation of redox-sensitive signaling and transcriptional pathways, and ATP to meet the energy demands of the cell. The regulation of redox-sensitive signaling is exemplified with the 2-electron pathway ( and in the text). Activation of PGC1α is given as an example of regulation by NAD+/NADH ratios and of interaction with the energy demands/energy sensors panel. There is also interaction between the latter panel and the regulation of redox-sensitive signaling by H2O2, for its generation reports the mitochondrial energy charge to cytosol () and is implicated in the regulation of the cell's redox status. oA-ADPr, 2’-o-acetyl-ADP-ribose; Ac, acetyl moiety; Nic, nicotinamide.
Paper: Mitochondrial Thiols in the Regulation of Cell Death Pathways. Fei Yin, et al. Antioxid Redox Signal. 2012 Dec 15;17(12):1714-1727. PMC3474184, F1
Pathway figure: Mitochondrial energy–redox axis and generation of redox- and energy messengers
